# aflatoxin B synthase
KEGG ortholog K17651
Symbol: ORDA, CYP64A
EC: 1.14.14.117

[Reactions catalysed]
* O-Methylsterigmatocystin + 2 [Reduced NADPH---hemoprotein reductase] + 2 Oxygen <=> Aflatoxin B1 + 2 [Oxidized NADPH---hemoprotein reductase] + H2O + Methanol + CO2 (R10319)
* Dihydro-O-methylsterigmatocystin + 2 [Reduced NADPH---hemoprotein reductase] + 2 Oxygen <=> Aflatoxin B2 + 2 [Oxidized NADPH---hemoprotein reductase] + H2O + Methanol + CO2 (R10320)

[Pathways]
* Aflatoxin biosynthesis (map00254)
* Metabolic pathways (map01100)
* Biosynthesis of secondary metabolites (map01110)

[Modules]
* Aflatoxin biosynthesis, malonyl-CoA => aflatoxin B1 (M00937)

[Functional classification]
* KEGG Orthology (KO) > Brite Hierarchies > Protein families: metabolism > Cytochrome P450
* Enzymes > 1. Oxidoreductases > 1.14  Acting on paired donors, with incorporation or reduction of molecular oxygen > 1.14.14  With reduced flavin or flavoprotein as one donor, and incorporation of one atom of oxygen into the other donor > 1.14.14.117  aflatoxin B synthase
* Cytochrome P450 > Cytochrome P450, fungi type > CYP64 family

[Cross-references]
* COG: COG2124
* GO: 0140399

[References]
* Yu J et al. Characterization of the critical amino acids of an Aspergillus parasiticus cytochrome P-450 monooxygenase encoded by ordA that is involved in the biosynthesis of aflatoxins B1, G1, B2, and G2. Appl Environ Microbiol 64:4834-41 (1998) PMID:9835571
